Engineering of Multiple Modules to Improve Amorphadiene Production in Bacillus subtilis Using CRISPR-Cas9
Engineering of Multiple Modules to Improve Amorphadiene Production in Bacillus subtilis Using CRISPR-Cas9. Yafeng Song, et al. J Agric Food Chem. 2021 Apr 28;69(16):4785-4794. PMC8154554, F1

Engineering strategies to improve amorphadiene production in B. subtilis. Four modules were engineered, including increasing MEP pathway gene expression, decreasing competing pathway gene expression, engineering of terpene synthase, and regulation of TCA cycle metabolism by employing either weak or strong promoters. Dxs, 1-deoxy-d-xylulose-5-phosphate synthase; IspC, 1-deoxy-d-xylulose-5-phosphate reductoisomerase; IspD, 4-pyrophosphocytidyl-2-C-methyl-d-erythritol synthase; IspE, 4-pyrophosphocytidyl-2-C-methyl-d-erythritol kinase; IspF, 2C-methyl-d-erythritol 2,4-cyclopyrophosphate synthase; IspG, 1-hydroxy-2-methyl-2-(E)-butenyl 4-pyrophosphate synthase; IspH, 1-hydroxy-2-methyl-butenyl 4-pyrophosphate reductase; Idi, isopentenyl pyrophosphate isomerase; IspA, farnesyl pyrophosphate synthase; CitZ, citrate synthase II; CitB, aconitase; Icd, isocitrate dehydrogenase; SucA, 2-oxoglutarate dehydrogenase (E1 subunit); SucB, 2-oxoglutarate dehydrogenase complex (dihydrolipoamide transsuccinylase, E2 subunit); SucC, succinyl-CoA synthetase (β subunit); SucD, succinyl-CoA synthetase (α subunit); SdhA, succinate dehydrogenase (flavoprotein subunit); SdhB, succinate dehydrogenase; SdhC, succinate dehydrogenase (cytochrome b558 subunit); FumC, fumarase; Mdh, malate dehydrogenase.Metabolite abbreviations: G3P, glyceraldehyde-3-phosphate; DXP, 1-deoxy-d-xylulose 5-phosphate; MEP, 2-C-methyl-d-erythritol 4-phosphate; CDP-ME, 4-(cytidine 5′-pyrophospho)-2-C-methyl-d-erythritol; CDP-MEP, 2-phospho-4-(cytidine 5′-pyrophospho)-2-C-methyl-d-erythritol; MEcPP, 2-C-methyl-d-erythritol 2,4-cyclopyrophosphate; HMBPP; 1-hydroxy-2-methyl-2-butenyl 4-pyrophosphate; IPP, isopentenyl pyrophosphate; DMAPP, dimethylallyl pyrophosphate; GPP, geranyl pyrophosphate; FPP, farnesyl pyrophosphate; HEPP, heptaprenyl diphosphate; UDPP, undecaprenyl pyrophosphate.
